Olfr1402 (MGI:MGI:3031236)
Organism: Mus musculus
Type: Gene Ontology causal activity model

Annotated activities:
- Or13l2 acts causally upstream of or within G protein-coupled receptor signaling pathway [PMID 14611657]
- Or13l2 acts causally upstream of or within sensory perception of smell [PMID 14611657]
- Or13l2 has olfactory receptor activity [PMID 14611657]
Other statements:
- Or13l2 (located in membrane) [PMID 14611657]